Candidate Homo sapiens genes, from OCR of the figure and alias matching: EIF2A, ATF4, NDRG1

Caption: Oncogenic MYC upregulates the expression of genes involved in protein synthesis, such as ATF4, which may result in proteotoxicity. PERK‐eIF2α‐ATF4 pathway is often activated upon this intrinsic stress, which subsequently induces cytoprotective autophagy. Alternatively, PERK may activate autophagy by phosphorylating NRF2. Meanwhile, GCN2‐eIF2α‐ATF4 axis can be activated by c‐Myc‐induced excess tRNAs, resulting in metabolic reprogramming and enhanced protein synthesis. In addition, MYC mediates transcriptional repression on NDRG1 and DDIT3, which leads to enhanced cytoprotective autophagy and suppressed apoptosis, respectively. Red arrows indicate direct transcriptional regulation of PERK arm by MYC.
Paper: MYC and the unfolded protein response in cancer: synthetic lethal partners in crime?. Tingting Zhang, et al. EMBO Mol Med. 2020 May 8;12(5):e11845. PMC7207169, F2
Pathway figure: MYC and the unfolded protein response in cancer: synthetic lethal partners in crime?
